free-fatty-acids-diene-even-CoA (cpd16804) in ModelSEED biochemistry

Consumed in:
- O2 + free-fatty-acids-diene-even-CoA <=> H2O2 + trans-3,5-C14-CoA (rxn13060)
- O2 + free-fatty-acids-diene-even-CoA <=> H2O2 + trans-3,5-C16-CoA (rxn13061)
- O2 + free-fatty-acids-diene-even-CoA <=> H2O2 + trans-3,5-C18-CoA (rxn13062)